# Rv3183 regulon

Organism: Mycobacterium tuberculosis H37Rv
Source: CoryneRegNet 7

Repressed targets (1):
Operon starting at Rv3180c
  - Rv3182, hypothetical protein: experimental (Minch et al. 2015), PMID 25581030

Regulator gene: transcriptional regulator
